ZNF282 (Homo sapiens): relations recorded in Comparative Toxicogenomics Database
Gene-to-gene relations here were derived automatically, often by joining two papers through a shared chemical. They need not mean that one gene acts on the other.

ZNF282 has its expression controlled by INS [PMID 28628672].
ZNF282 is affected by 2-methylcholine [PMID 21179406]; 3-isobutyl-1-methyl-7H-xanthine [PMID 28628672]; 5-fluorouracil [PMID 33770205]; CGP 52608 [PMID 28238834]; FR900359 [PMID 37730182]; N(alpha)-methyl-L-tryptophan [PMID 31054353]; all-trans-retinoic acid [PMID 33167477]; aristolochic acid A [PMID 33212167]; benzo[a]pyrene [PMID 27901495]; bisphenol A [PMID 28628672, 31601247]; butanal [PMID 26079696]; cadmium atom [PMID 24376830]; caffeine [PMID 35688186]; camptothecin [PMID 33770205]; cobalt dichloride [PMID 19320972, 19376846]; cytarabine [PMID 33770205]; dexamethasone [PMID 28628672]; doxorubicin [PMID 29803840]; fulvestrant [PMID 31601247]; indometacin [PMID 28628672]; methotrexate [PMID 33770205]; methyl methanesulfonate [PMID 23649840]; trichostatin A [PMID 28542535]; valproic acid [PMID 25979313, 29154799].
ZNF282 is in a complex with RORA.